Glycolysis in Geobacter sp. (strain M21)

Class: Carbohydrate degradation

Sub-pathway: D-glyceraldehyde 3-phosphate and glycerone phosphate from D-glucose
Step 2 of 4: Glucose-6-phosphate isomerase, gene pgi (GM21_3479), UniProt C6E5H7, EC 5.3.1.9
  alpha-D-glucose 6-phosphate = beta-D-fructose 6-phosphate [RHEA:11816]
  Location: Cytoplasm
  Evidence for the pathway: by sequence model

Sub-pathway: pyruvate from D-glyceraldehyde 3-phosphate
Step 2 of 5: Phosphoglycerate kinase, gene pgk (GM21_1883), UniProt C6E770, EC 2.7.2.3
  (2R)-3-phosphoglycerate + ATP = (2R)-3-phospho-glyceroyl phosphate + ADP [RHEA:14801]
  Location: Cytoplasm
  Evidence for the pathway: by sequence model
Step 3 of 5: 2,3-bisphosphoglycerate-dependent phosphoglycerate mutase, gene gpmA (GM21_3570), UniProt C6E639, EC 5.4.2.11
  (2R)-2-phosphoglycerate = (2R)-3-phosphoglycerate [RHEA:15901]
  Evidence for the pathway: by sequence model
Step 4 of 5: Enolase, gene eno (GM21_3264), UniProt C6E471, EC 4.2.1.11
  (2R)-2-phosphoglycerate = phosphoenolpyruvate + H2O [RHEA:10164]
  Cofactors: Mg(2+)
  Location: Cytoplasm. Secreted. Cell surface
  Function: Catalyzes the reversible conversion of 2-phosphoglycerate (2-PG) into phosphoenolpyruvate (PEP). It is essential for the degradation of carbohydrates via glycolysis.
  Evidence for the pathway: by sequence model
